Reaction: NADH (MNXM10) + a hydroperoxy-fatty-acyl-[lipid] (MNXM730048) = an alcohol (MNXM730846) + NAD(+) (MNXM8) + H2O (WATER)
Not balanced or not checked.
Compounds:
- NADH (MNXM10; chebi:57945), C21H27N7O14P2, charge -2, SMILES NC(=O)C1=CN([C@@H]2O[C@H](COP(=O)([O-])OP(=O)([O-])OC[C@H]3O[C@@H](N4C=NC5=C4N=CN=C5N)[C@H](O)[C@@H]3O)[C@@H](O)[C@H]2O)C=CC1
- a hydroperoxy-fatty-acyl-[lipid] (MNXM730048; metacycM:A-LIPID-HYDROPEROXIDE), H4O2*, charge 0, SMILES [H]OO[*]([H])([H])[H]
- an alcohol (MNXM730846; metacycM:Alcohols), H4O*, charge 0, SMILES [H]O[*]([H])([H])[H]
- NAD(+) (MNXM8; chebi:57540), C21H26N7O14P2, charge -1, SMILES NC(=O)C1=CC=C[N+]([C@@H]2O[C@H](COP(=O)([O-])OP(=O)([O-])OC[C@H]3O[C@@H](N4C=NC5=C4N=CN=C5N)[C@H](O)[C@@H]3O)[C@@H](O)[C@H]2O)=C1
- H2O (WATER; mnx:WATER), H2O, charge 0, SMILES [H]O[H]

The same reaction in each source database:
- MetaCyc: an organic hydroperoxide + NADH + H+ => an alcohol + H2O + NAD+

Names: NADH-dependent peroxiredoxin
EC numbers: 1.11.1.26 (NADH-dependent peroxiredoxin)
Source identifiers: MetaCyc R4-RXN
MetaNetX MNXR116222
